Pathway: NAD(+) biosynthesis
Organism: Chlorobium luteolum (strain DSM 273 / BCRC 81028 / 2530) (Pelodictyon luteolum)

Class: Cofactor biosynthesis

Sub-pathway: deamido-NAD(+) from nicotinate D-ribonucleotide
Step 1 of 1: Probable nicotinate-nucleotide adenylyltransferase, gene nadD (Plut_2093), UniProt Q3B146, EC 2.7.7.18
  nicotinate beta-D-ribonucleotide + ATP + H(+) = deamido-NAD(+) + diphosphate [RHEA:22860]
  Evidence for the pathway: by sequence model

Sub-pathway: NAD(+) from deamido-NAD(+) (ammonia route)
Step 1 of 1: NH(3)-dependent NAD(+) synthetase, gene nadE (Plut_0564), UniProt Q3B5D4, EC 6.3.1.5
  deamido-NAD(+) + NH4(+) + ATP = AMP + diphosphate + NAD(+) + H(+) [RHEA:21188]
  Evidence for the pathway: by sequence model
